Regulon: whiB regulon
Species: Streptomyces coelicolor A3(2)
Database: Abasy Atlas
Regulator gene: SCO3034

Activated targets (11):
- sigF (SCO4035), RNA polymerase sigma factor: weak evidence
- SCO5318, polyketide beta-ketoacyl synthase alpha: weak evidence
- SCO3886: weak evidence
- SCO5315, polyketide cyclase: weak evidence
- SCO5314, whiE protein VII: weak evidence
- SCO5317, polyketide beta-ketoacyl synthase beta: weak evidence
- SCO5316, acyl carrier protein: weak evidence
- SCO5319, whiE protein II: weak evidence
- SCO5320, whiE protein I: weak evidence
- ftsZ (SCO2082): weak evidence
- SCO5321, polyketide hydroxylase: weak evidence
